YDR034C-A (SGD:S000007233)
Organism: Saccharomyces cerevisiae S288C
Type: Gene Ontology causal activity model

Annotated activities:
- YDR034C-A has no recorded molecular function [GO_REF:0000015]
- YDR034C-A has no recorded biological process [GO_REF:0000015]
Other statements:
- YDR034C-A (active in cytosol) [PMID 40704575]